IER3: innate immunity interactions
Curated in InnateDB. Organism: Homo sapiens.

- APP physically associates with IER3 (physical association). protein array, PMID 21832049